A biochemical reaction

Equation
Sulcatol + NAD+ <=> Sulcatone + NADH + H+

Compounds
- NAD+ (C00003, C21H28N7O14P2)
- NADH (C00004, C21H29N7O14P2)
- H+ (C00080, H)
- Sulcatone (C07287, C8H14O)
- Sulcatol (C07288, C8H16O)

Substrate-product pairs
- NAD+ / NADH (RC00001)
- Sulcatone / Sulcatol (RC00117)

The reaction described above: sulcatol:NAD+ oxidoreductase
KEGG reaction R05678

Enzymes
- sulcatone reductase (EC 1.1.1.260)

Cross-references
- RHEA: 24487
